Regulation of cortical dendrite branching

Organism: Homo sapiens
Source: Reactome R-HSA-8985801

Besides being involved in axon repulsion during neuronal system development, SLIT-ROBO signaling is also involved in dendrite branching. Based on studies in mice, SLIT1 triggers cortical dendrite branching by activating receptors ROBO1 and/or ROBO2. ROBO effector NCK2 is needed for SLIT1-mediated dendrite branching (Round and Sun 2011).
PMID: 21600986

Parent pathway: Signaling by ROBO receptors

Steps in order:

(1) SLIT1 binds ROBO1,(ROBO2)
Reaction: 2 SLIT1 [extracellular region] + ROBO1,ROBO2 [plasma membrane] -> SLIT1:ROBO1,ROBO2 [plasma membrane]
Based on mouse experiments, SLIT1 binds to ROBO1 and/or ROBO2 to stimulate cortical dendrite branching (Round and Sun 2011). SLIT1-mediated activation of ROBO1 and/or ROBO2 may also be involved in regulation of midline crossing in the spinal cord (Mambetisaeva et al. 2015). SLIT1 is expressed by new neurons in the adult brain which migrate from the subventricular zone to the olfactory bulb through the rostral migratory stream. Astrocytes in the rostral migratory stream express ROBO receptors, mostly ROBO2, but also ROBO1 and ROBO3. These ROBO-expressing astrocytes are repelled by SLIT1-expressing young migrating neurons, which results in the formation and maintenance of the astrocytic tunnels. Astrocytic tunnels allow rapid directional migration of new neurons in the adult brain (Kaneko et al. 2010). Signaling through SLIT1-ROBO2 is implicated in regulation of peripheral nerve regeneration (Zhang et al. 2010).
Where:
  ROBO1,ROBO2 = any of ROBO1, ROBO2
  SLIT1:ROBO1,ROBO2 = any of SLIT1:ROBO1, SLIT1:ROBO2
  SLIT1:ROBO1 = complex of ROBO1, SLIT1
  SLIT1:ROBO2 = complex of SLIT1, ROBO2
PMID: 21600986, 20670830, 20172023
Follows, from another pathway: ROBO1 gene expression is inhibited by LHX2 (in Regulation of expression of SLITs and ROBOs); ROBO2 gene transcription is stimulated by HOXA2 and inhibited by LHX2 (in Regulation of expression of SLITs and ROBOs)
Leads to: step 2
Leads on, in another pathway, to: DCC interaction with ROBO1 (in Netrin-1 signaling); ROBO1 binds FLRT3 (in Signaling by ROBO receptors)

(2) NCK2 binds to ROBO1,(ROBO2)
Reaction: SLIT1:ROBO1,ROBO2 [plasma membrane] + NCK2 [cytosol] -> SLIT1:ROBO1,ROBO2:NCK2 [plasma membrane]
Based on mouse experiments, SLIT1-activated ROBO receptors ROBO1 and/or ROBO2 bind to NCK2. The interaction involves three SH3 domains of NCK2 and the PxxP-rich region between CC2 and CC3 motifs in the cytoplasmic domain of ROBO. While NCK1 can also associate with ROBO receptors, only NCK2 is implicated in SLIT1-induced cortical dendrite branching (Round and Sun 2011).
Where:
  SLIT1:ROBO1,ROBO2:NCK2 = complex of SLIT1:ROBO1,ROBO2, NCK2
PMID: 21600986

Genes (4): NCK2, ROBO1, ROBO2, SLIT1